Caption: Simplified pathways of synaptic transmission and effects of nitrergic posttranslational modifications. (a) Left, presynapse; right, postsynapse: showing signalling steps involved in transmitter release and neurotransmitter receptor function. Ca2+-dependent activation of postsynaptic nNOS leads to nitrergic modifications of molecules (colour-coded) which are involved in synaptic transmission in pre- and postsynaptic compartments. NO diffuses within the postsynaptic cell but also into the presynapse. Presynaptic assembly of the prefusion SNARE complex (such as the vesicular v-SNARE complex protein synaptobrevin assemblies with the plasma membrane SNARE proteins syntaxin and SNAP-25) and membrane proteins in close proximity to the active zone (AZ) results in a prefusion state of the vesicle. In a further step, Munc-18 associates with syntaxin-1 when syntaxin-1 is in a closed conformation; as syntaxin-1 opens during SNARE complex assembly it enables subsequent vesicle fusion and transmitter release following Ca2+ influx. Ca2+ release from intracellular stores via ryanodine receptors (RyR1) as well as influx through voltage-gated Ca2+ channels (VGCC, in grey) in response to incoming action potentials (AP) leads to the accumulation of intracellular Ca2+levels and promoting of vesicle fusion. After fusion pore opening, the resulting SNARE complexes are disassembled and vesicles are recycled (dynamin-mediated), refilled with neurotransmitter, and reused for release. Postsynaptic receptors, excitatory NMDAR, and inhibitory GABAR are S-nitrosylated. Furthermore, the scaffolding proteins PSD-95, Stargazin, NSF, and Gephyrin are also nitrosylated with various functional outcomes. Ultimately, these modifications in addition to the canonical sGC/cGMP pathway (in grey) will alter the synaptic response and change AP firing characteristics following nitrergic signalling. (b) All colour-coded proteins have been shown to be subject to nitrergic posttranslational modifications with their specific residues indicated.
Paper: Nitric Oxide-Mediated Posttranslational Modifications: Impacts at the Synapse. Sophie A. Bradley, et al. Oxid Med Cell Longev. 2016;2016:5681036. PMC4655263, F2
Pathway figure: Simplified pathways of synaptic transmission and effects of nitrergic posttranslational modifications
